MTMR4
Organism: Homo sapiens
Protein name: Phosphatidylinositol-3,5-bisphosphate 3-phosphatase MTMR4

Receptors in cell-cell communication lists:
1. SMAD3 (SMAD family member 3): listed by CellTalkDB, LRdb, OmniPath ligrecextra; stimulation; PMID 20061380, 20704570, 23331499